BUT Transport in Acinetobacter baumannii ATCC 19606 = CIP 70.34 = JCM 6841
Subsystem of Curated model of A. baumannii ATCC 19606 (BioModels MODEL2406250008), a genome-scale metabolic model of Acinetobacter baumannii ATCC 19606 = CIP 70.34 = JCM 6841. It holds 2 reactions and 1 gene.

1. Butanoate:proton symporter (R984)
   External Butyric acid [extracellular] + External H+ [extracellular] ⇌ Butyric acid [cytoplasm] + H+ [cytoplasm]
   Genes: PROKKA_03730

2. Hexanoate:proton symporter (R987)
   Hexanoate [extracellular] + External H+ [extracellular] ⇌ Hexanoate [cytoplasm] + H+ [cytoplasm]
   Genes: PROKKA_03730